Photochemical strategy for pyrazole to imidazole conversion
A photochemical strategy for pyrazole to imidazole conversion. Youhao Wei, et al. Chem Sci. 2026 May 21;17(26). PMC13213477, S8

(A) Proposed mechanistic pathway for the pyrazole and imidazole conversion and computational studies. (B) Experiments on deuterated 1a. (C) Computational profile for the conversion of 1a into 1b and 1c. All energy values are in kcal mol−1. (D) Photochemical experiments on the reactivity of enamine nitriles by-products

Candidate Homo sapiens genes, from OCR of the figure and alias matching: CECR7, ADRA1D, SEMA6A, IL17C, CXCR1, GPR162, SNRPN
